Class: G protein-coupled receptor

Ligands:
Endogenous: CRAMP [Camp] (agonist, full agonist; pEC50 6.7-7.0; mouse; PMID 15879124)
Endogenous: LL-37 [CAMP] (agonist, full agonist; pEC50 6.0; human; PMID 11015447)
Endogenous: LTC4 (agonist; human)
Endogenous: LTD4 (agonist; human)
Endogenous: LXA4 (agonist, full agonist, selective; pEC50 12.0; human; PMID 8006586)
Endogenous: LXA4 (agonist, partial agonist; pKd 8.8-9.3; human; PMID 8006586, 1322894)
Endogenous: PrP106-126 [PRNP] (agonist; pEC50 4.6; human; PMID 23549262)
Endogenous: annexin I [ANXA1] (agonist, full agonist; pKd 6.5; human; PMID 12368905)
Endogenous: annexin I-(2-26) [ANXA1] (agonist, full agonist; pEC50 5.8-6.1; human; PMID 10882119, 12560218, 12368905, 16278303)
Endogenous: aspirin triggered lipoxin A4 (agonist, full agonist, selective; human)
Endogenous: aspirin-triggered resolvin D1 (agonist, full agonist, selective; pEC50 11.1; human; PMID 22449948)
Endogenous: humanin [MT-RNR2] (agonist, full agonist; pEC50 8.5; human; PMID 15465011)
Endogenous: resolvin D1 (agonist, full agonist, selective; pEC50 11.9; human; PMID 20080636)
Endogenous: resolvin D3 (agonist; human; PMID 40727226)
Endogenous: serum amyloid A [SAA1] (agonist, full agonist; pEC50 6.6; human; PMID 9892621)
1R-11 (agonist; human; PMID 30419493)
ACT-389949 (agonist; pEC50 8.5; human; PMID 27730665)
AG-26 (agonist, full agonist; pEC50 6.3; human; PMID 19903830)
ATLa2 (agonist, full agonist, selective; human; PMID 15056011)
BMS-986235 (agonist; pEC50 9.3; mouse; PMID 32407089)
BMS-986235 (agonist, selective; pEC50 8.3; human; PMID 32407089)
BMS-986331 (agonist; pEC50 9.3; human; PMID 41701653)
CGEN-855A (agonist, full agonist; pIC50 6.7; human; PMID 19023040)
CGEN-855A (agonist, full agonist; pKi 7.3; human; PMID 19023040)
F peptide (agonist, full agonist; human; PMID 10438703)
F2L [HEBP1] (agonist, full agonist; pEC50 6.4; mouse; PMID 17237393)
Hp(2-20) (agonist; human; PMID 11602630)
MHC binding peptide (agonist, full agonist; pIC50 10.0; human; PMID 10748237)
MMK-1 (agonist, full agonist; pEC50 8.7; human; PMID 9853614, 11435499)
N36 (agonist, full agonist; human; PMID 10964542)
PSMα3 (agonist, full agonist; pEC50 8.7; human; PMID 20542250)
RvD1-ME (agonist, full agonist; pEC50 11.4; human; PMID 22449948)
SHAAGtide (agonist, full agonist; pEC50 7.7; human; PMID 14662730, 17513790)
T21/DP107 (agonist, full agonist; pEC50 7.3; human; PMID 10229829)
V3 peptide (agonist, full agonist; human; PMID 10872839)
WKYMVm (agonist, full agonist; pEC50 9.0-10.1; mouse; PMID 23160941, 11035102)
WKYMVm (agonist, full agonist; pKd 10.1; human; PMID 10586077)
[125I-Tyr]Ac2-26 (agonist; pKd 5.9; human; PMID 12368905)
[125I-Tyr]Ac2-26 (agonist, full agonist; pKd 6.1; rat; PMID 12746227)
[3H]LXA4 (agonist, full agonist; pKd 9.2-9.3; human; PMID 8006586, 1322894)
[3H]LXA4 (agonist, full agonist; pKd 8.3; rat; PMID 12746227)
[3H]LXA4 (agonist, full agonist; pKd 8.8; mouse; PMID 9151906)
amyloid β [APP] (agonist, full agonist; pEC50 7.0; human; PMID 11316806, 11160457)
compound 43 [PMID: 21173551] (agonist, full agonist; pEC50 6.9; mouse; PMID 23160941)
compound 43 [PMID: 21173551] (agonist, full agonist; pEC50 7.4; human; PMID 16697190)
compound R-(-)-5f [PMID: 22607879] (agonist, full agonist; pEC50 6.3; human; PMID 22607879)
fMet-Ile-Val-Thr-Leu-Phe (agonist, full agonist; pEC50 6.7; human; PMID 16025565)
fMet-Ile-Val-Thr-Leu-Phe (agonist, full agonist; pEC50 5.5; mouse; PMID 23160941, 18606697)
fMet-Leu-Phe (agonist, full agonist; pKd 6.4; human; PMID 8349692)
fMet-Met-Tyr-Ala-Leu-Phe (agonist, full agonist; pEC50 7.8; human; PMID 16025565)
fMet-Met-Tyr-Ala-Leu-Phe (agonist, full agonist; pEC50 5.3; mouse; PMID 23160941)
humanin [MT-RNR2] (agonist, full agonist; pEC50 6.0-7.0; mouse; PMID 15153530)
quin-C1 (agonist, full agonist; pEC50 5.7; human; PMID 15308762)
quin-C1 (agonist, full agonist; pEC50 6.2; mouse; PMID 23160941)
sCKβ8-1 (agonist, full agonist; pEC50 8.8-9.1; human; PMID 14662730)
uPar fragment (agonist, full agonist; pEC50 7.1; human; PMID 11818541)
FPRL1-inhibitor protein (antagonist; human; PMID 17114475)
PBP10 (antagonist, selective; pIC50 7.0; human; PMID 22706076)
WRWWWW (antagonist; pIC50 6.6; human; PMID 15210823)
compound 1754-31 [PMID: 23788657] (antagonist; pIC50 7.1; human; PMID 23788657)
isopropylureido-FLFLF (antagonist; pEC50 4.3-6.0; human; PMID 8573582)
quin-C7 (antagonist, selective; pEC50 5.2; human; PMID 17652444)
t-Boc-FLFLF (antagonist; pIC50 4.3-6.0; human; PMID 6280748, 17687636)

Rank order of potency: LXA4 = aspirin triggered lipoxin A4 = ATLa2 = resolvin D1 > LTC4 = LTD4 >> 15-deoxy-LXA4 >> fMet-Leu-Phe (Human)
Rank order of potency: LXA4 = aspirin triggered lipoxin A4 = ATLa2 = resolvin D1 > LTC4 = LTD4 >> 15-deoxy-LXA4 >> fMet-Leu-Phe (Mouse)
Rank order of potency: LXA4 = aspirin triggered lipoxin A4 = ATLa2 = resolvin D1 > LTC4 = LTD4 >> 15-deoxy-LXA4 >> fMet-Leu-Phe (Rat)

Target: FPR2
Family: Formylpeptide receptors; Leukotriene receptors
Genes: human FPR2; mouse Fpr2; rat Fpr2